Relations of Homo sapiens NSFP1 in Comparative Toxicogenomics Database, through Pathway Commons

NSFP1 is affected by aristolochic acid A [PMID 33212167]; butanal [PMID 26079696]; pentanal [PMID 26079696].